Metabolism of a Representative Oxygenated Polycyclic Aromatic Hydrocarbon (PAH) Phenanthrene-9,10-quinone in Human Hepatoma (HepG2) Cells
Metabolism of a Representative Oxygenated Polycyclic Aromatic Hydrocarbon (PAH) Phenanthrene-9,10-quinone in Human Hepatoma (HepG2) Cells. Meng Huang, et al. Chem Res Toxicol. 2014 May 19;27(5):852-863. PMC4028327, SF2

The numbers for each metabolite correspond to the metabolites labeled in the UV and fluorescence chromatograms in Figure .

Possible Homo sapiens genes, matched automatically to the figure's text: SLC35A2, UGT1A, UGT1A1, UGT1A2P, UGT1A3, UGT1A4, UGT1A5, UGT1A6, UGT1A7, UGT1A8, UGT1A9, UGT1A10, UGT1A11P, UGT1A12P, UGT1A13P, UGT2A1, UGT2A2, UGT2A3, UGT2B4, UGT2B7, UGT2B10, UGT2B11, UGT2B15, UGT2B17, UGT2B24P, UGT2B25P, UGT2B26P, UGT2B27P, UGT2B28, UGT2B29P, UGT3A1, UGT3A2, UGT8, COMT, POR, VDAC2, CBR1, CNR1, DECR1, CYP2B6
